Reaction: 2-cis,6-cis-Farnesyl diphosphate + Isopentenyl diphosphate <=> Diphosphate + Nerylneryl diphosphate
KEGG reaction R12639

## Equation
2-cis,6-cis-Farnesyl diphosphate + Isopentenyl diphosphate <=> Diphosphate + Nerylneryl diphosphate

## Compounds
  Diphosphate (C00013, H4P2O7)
  Isopentenyl diphosphate (C00129, C5H12O7P2)
  2-cis,6-cis-Farnesyl diphosphate (C19760, C15H28O7P2)
  Nerylneryl diphosphate (C21784)

## Substrate-product pairs
  Isopentenyl diphosphate / Nerylneryl diphosphate (RC00279)

## Enzymes
  nerylneryl diphosphate synthase (EC 2.5.1.142)

## Comment
  the last step of three-step reaction (see R11940, R01659+R12638+R12639)
